Category: Peripheral blood mononuclear cells (PBMCs)
Organism: Homo sapiens
Source: UniProt tissue, tissue

Members (6):
- ACOD1, CD247, DOCK8, HEMGN, IFIT3, IGSF23